Subunit: SERPINB3
Organism: Homo sapiens

Complexes listed under this subunit:
- SERPINB3 x3 [PDB; PDB:2zv6]